N-Glycan biosynthesis (KEGG pathway; reactions matched in BKMS-react)

1. UDP-alpha-D-glucose + dolichyl phosphate = UDP + dolichyl beta-D-glucosyl phosphate
   enzyme: dolichyl-phosphate beta-glucosyltransferase (EC 2.4.1.117) [Homo sapiens ALG5; Mus musculus Alg5; Saccharomyces cerevisiae S288C ALG5]
   note: natural substrates
   ids: KEGG R01005; MetaCyc 2.4.1.117-RXN; SABIO-RK 1297; BRENDA BR44147
2. GDP-alpha-D-mannose + dolichyl phosphate = GDP + dolichyl beta-D-mannosyl phosphate
   enzyme: undecaprenyl-phosphate mannosyltransferase (EC 2.4.1.54); dolichyl-phosphate beta-D-mannosyltransferase (EC 2.4.1.83) [Homo sapiens DPM1; Mus musculus Dpm1; Saccharomyces cerevisiae S288C DPM1; Arabidopsis thaliana DPMS1]
   note: natural substrates
   ids: KEGG R01009; MetaCyc 2.4.1.83-RXN; SABIO-RK 1301; BRENDA BR44254
3. GDP-alpha-D-mannose + N-acetyl-beta-D-glucosaminyl-(1->4)-N-acetyl-alpha-D-glucosaminyl-diphosphodolichol = GDP + beta-D-mannosyl-(1->4)-N-acetyl-beta-D-glucosaminyl-(1->4)-N-acetyl-alpha-D-glucosaminyl-diphosphodolichol
   enzyme:  (EC 2.4.1); chitobiosyldiphosphodolichol beta-mannosyltransferase (EC 2.4.1.142) [Homo sapiens ALG1; Mus musculus Alg1; Saccharomyces cerevisiae S288C ALG1]
   note: natural substrates, polymer
   ids: KEGG R04331,R04502,R05972; MetaCyc 2.4.1.142-RXN; BRENDA BR47411
4. UDP-N-acetyl-alpha-D-glucosamine + N-acetyl-alpha-D-glucosaminyl-diphosphodolichol = UDP + N-acetyl-beta-D-glucosaminyl-(1->4)-N-acetyl-alpha-D-glucosaminyl-diphosphodolichol
   enzyme: N-acetylglucosaminyldiphosphodolichol N-acetylglucosaminyltransferase (EC 2.4.1.141) [Homo sapiens ALG13; Mus musculus Alg13; Saccharomyces cerevisiae S288C ALG13]
   note: natural substrates, polymer
   ids: KEGG R04494,R05970; MetaCyc 2.4.1.141-RXN; BRENDA BR47648
5. UDP-N-acetyl-alpha-D-glucosamine + dolichyl phosphate = UMP + N-acetyl-alpha-D-glucosaminyl-diphosphodolichol
   enzyme: UDP-N-acetylglucosamine-dolichyl-phosphate N-acetylglucosaminephosphotransferase (EC 2.7.8.15) [Homo sapiens DPAGT1; Mus musculus Dpagt1; Saccharomyces cerevisiae S288C ALG7]
   note: natural substrates, polymer
   ids: KEGG R01007,R05969; MetaCyc 2.7.8.15-RXN; BRENDA BR48090
6. CTP + dolichol = CDP + dolichyl phosphate
   enzyme: dolichol kinase (EC 2.7.1.108) [Homo sapiens DOLK; Mus musculus Dolk; Saccharomyces cerevisiae S288C SEC59; Arabidopsis thaliana EVN]
   note: natural substrates, polymer
   ids: KEGG R01018; MetaCyc DOLICHOL-KINASE-RXN; BRENDA BR47722
7. GDP-D-mannose + beta-D-Man-(1->4)-beta-D-GlcNAc-(1->4)-alpha-D-GlcNAc-1-PP-Dol <=> GDP + alpha-D-Man-(1->3)-beta-D-Man-(1->4)-beta-D-GlcNAc-(1->4)-alpha-D-GlcNAc-1-PP-Dol
   enzyme: GDP-Man:Man1GlcNAc2-PP-dolichol alpha-1,3-mannosyltransferase (EC 2.4.1.132) [Homo sapiens ALG2; Mus musculus Alg2; Saccharomyces cerevisiae S288C ALG2]
   note: natural substrates, polymer
   ids: KEGG R05973
8. alpha-D-Man-(1->6)-[alpha-D-Man-(1->3)]-beta-D-Man-(1->4)-beta-D-GlcNAc-(1->4)-alpha-D-GlcNAc-1-PP-Dol + GDP-D-mannose <=> alpha-D-Man-(1->2)-alpha-D-Man-(1->3)-[alpha-D-Man-(1->6)]-beta-D-Man-(1->4)-beta-D-GlcNAc-(1->4)-alpha-D-GlcNAc-1-PP-Dol + GDP
   enzyme: GDP-Man:Man3GlcNAc2-PP-dolichol alpha-1,2-mannosyltransferase (EC 2.4.1.131) [Homo sapiens ALG11; Mus musculus Alg11; Saccharomyces cerevisiae S288C ALG11; Arabidopsis thaliana ALG11]
   note: natural substrates
   ids: KEGG R06127
9. alpha-D-Man-(1->2)-alpha-D-Man-(1->3)-[alpha-D-Man-(1->6)]-beta-D-Man-(1->4)-beta-D-GlcNAc-(1->4)-alpha-D-GlcNAc-1-PP-Dol + GDP-D-mannose <=> alpha-D-Man-(1->2)-alpha-D-Man-(1->2)-alpha-D-Man-(1->3)-[alpha-D-Man-(1->6)]-beta-D-Man-(1->4)-beta-D-GlcNAc-(1->4)-alpha-D-GlcNAc-1-PP-Dol + GDP
   enzyme: GDP-Man:Man3GlcNAc2-PP-dolichol alpha-1,2-mannosyltransferase (EC 2.4.1.131) [Homo sapiens ALG11; Mus musculus Alg11; Saccharomyces cerevisiae S288C ALG11; Arabidopsis thaliana ALG11]
   note: natural substrates, polymer
   ids: KEGG R06128
10. GDP-D-mannose + alpha-D-Man-(1->3)-beta-D-Man-(1->4)-beta-D-GlcNAc-(1->4)-alpha-D-GlcNAc-1-PP-Dol <=> GDP + alpha-D-Man-(1->6)-[alpha-D-Man-(1->3)]-beta-D-Man-(1->4)-beta-D-GlcNAc-(1->4)-alpha-D-GlcNAc-1-PP-Dol
   enzyme: GDP-Man:Man2GlcNAc2-PP-dolichol alpha-1,6-mannosyltransferase (EC 2.4.1.257) [Homo sapiens ALG2; Mus musculus Alg2; Saccharomyces cerevisiae S288C ALG2]
   note: natural substrates, polymer
   ids: KEGG R06238
11. Protein asparagine + alpha-D-Glc-(1->2)-alpha-D-Glc-(1->3)-alpha-D-Glc-(1->3)-alpha-D-Man-(1->2)-alpha-D-Man-(1->2)-alpha-D-Man-(1->3)-[alpha-D-Man-(1->2)-alpha-D-Man-(1->6)-[alpha-D-Man-(1->2)-alpha-D-Man-(1->3)]-alpha-D-Man-(1->6)]-beta-D-Man-(1->4)-beta-D-GlcNAc-(1->4)-alpha-D-GlcNAc-1-PP-Dol <=> Dolichyl diphosphate + alpha-D-Glc-(1->2)-alpha-D-Glc-(1->3)-alpha-D-Glc-(1->3)-alpha-D-Man-(1->2)-alpha-D-Man-(1->2)-alpha-D-Man-(1->3)-[alpha-D-Man-(1->2)-alpha-D-Man-(1->6)-[alpha-D-Man-(1->2)-alpha-D-Man-(1->3)]-alpha-D-Man-(1->6)]-beta-D-Man-(1->4)-beta-D-GlcNAc-(1->4)-beta-D-GlcNAc-1-Asn
   enzyme: dolichyl-diphosphooligosaccharide-protein glycotransferase (EC 2.4.99.18) [Homo sapiens STT3A, STT3B; Mus musculus Stt3a, Stt3b; Saccharomyces cerevisiae S288C STT3; Arabidopsis thaliana STT3A, STT3B]
   note: natural substrates
   ids: KEGG R05976
12. UDP-N-acetyl-D-glucosamine + alpha-D-Man-(1->6)-[alpha-D-Man-(1->3)]-alpha-D-Man-(1->6)-[alpha-D-Man-(1->3)]-beta-D-Man-(1->4)-beta-D-GlcNAc-(1->4)-beta-D-GlcNAc-1-Asn <=> UDP + beta-D-GlcNAc-(1->2)-alpha-D-Man-(1->3)-[alpha-D-Man-(1->6)-[alpha-D-Man-(1->3)]-alpha-D-Man-(1->6)]-beta-D-Man-(1->4)-beta-D-GlcNAc-(1->4)-beta-D-GlcNAc-1-Asn
   enzyme: alpha-1,3-mannosyl-glycoprotein 2-beta-N-acetylglucosaminyltransferase (EC 2.4.1.101) [Homo sapiens MGAT1; Mus musculus Mgat1; Arabidopsis thaliana GNTI]
   note: natural substrates
   ids: KEGG R05983
13. UDP-N-acetyl-D-glucosamine + beta-D-GlcNAc-(1->2)-alpha-D-Man-(1->3)-[alpha-D-Man-(1->6)]-beta-D-Man-(1->4)-beta-D-GlcNAc-(1->4)-beta-D-GlcNAc-1-Asn <=> UDP + beta-D-GlcNAc-(1->2)-alpha-D-Man-(1->6)-[beta-D-GlcNAc-(1->2)-alpha-D-Man-(1->3)]-beta-D-Man-(1->4)-beta-D-GlcNAc-(1->4)-beta-D-GlcNAc-1-Asn
   enzyme: alpha-1,6-mannosyl-glycoprotein 2-beta-N-acetylglucosaminyltransferase (EC 2.4.1.143) [Homo sapiens MGAT2; Mus musculus Mgat2; Arabidopsis thaliana GNT2]
   note: natural substrates
   ids: KEGG R05985
14. UDP-N-acetyl-D-glucosamine + beta-D-GlcNAc-(1->2)-alpha-D-Man-(1->6)-[beta-D-GlcNAc-(1->2)-alpha-D-Man-(1->3)]-beta-D-Man-(1->4)-beta-D-GlcNAc-(1->4)-beta-D-GlcNAc-1-Asn <=> UDP + beta-D-GlcNAc-(1->2)-alpha-D-Man-(1->6)-[beta-D-GlcNAc-(1->2)-alpha-D-Man-(1->3)]-[beta-D-GlcNAc-(1->4)]-beta-D-Man-(1->4)-beta-D-GlcNAc-(1->4)-beta-D-GlcNAc-1-Asn
   enzyme: beta-1,4-mannosyl-glycoprotein 4-beta-N-acetylglucosaminyltransferase (EC 2.4.1.144) [Homo sapiens MGAT3; Mus musculus Mgat3]
   note: natural substrates
   ids: KEGG R05986
15. UDP-N-acetyl-D-glucosamine + beta-D-GlcNAc-(1->2)-alpha-D-Man-(1->6)-[beta-D-GlcNAc-(1->2)-alpha-D-Man-(1->3)]-beta-D-Man-(1->4)-beta-D-GlcNAc-(1->4)-beta-D-GlcNAc-1-Asn <=> UDP + beta-D-GlcNAc-(1->2)-alpha-D-Man-(1->6)-[beta-D-GlcNAc-(1->4)-[beta-D-GlcNAc-(1->2)]-alpha-D-Man-(1->3)]-beta-D-Man-(1->4)-beta-D-GlcNAc-(1->4)-beta-D-GlcNAc-1-Asn
   enzyme: alpha-1,3-mannosyl-glycoprotein 4-beta-N-acetylglucosaminyltransferase (EC 2.4.1.145) [Homo sapiens MGAT4A, MGAT4B, MGAT4C; Mus musculus Mgat4a, Mgat4b, Mgat4c]
   note: natural substrates
   ids: KEGG R05987
16. UDP-N-acetyl-D-glucosamine + beta-D-GlcNAc-(1->2)-alpha-D-Man-(1->6)-[beta-D-GlcNAc-(1->4)-[beta-D-GlcNAc-(1->2)]-alpha-D-Man-(1->3)]-beta-D-Man-(1->4)-beta-D-GlcNAc-(1->4)-beta-D-GlcNAc-1-Asn <=> UDP + beta-D-GlcNAc-(1->6)-[beta-D-GlcNAc-(1->2)]-alpha-D-Man-(1->6)-[beta-D-GlcNAc-(1->4)-[beta-D-GlcNAc-(1->2)]-alpha-D-Man-(1->3)]-beta-D-Man-(1->4)-beta-D-GlcNAc-(1->4)-beta-D-GlcNAc-1-Asn
   enzyme: alpha-1,6-mannosyl-glycoprotein 6-beta-N-acetylglucosaminyltransferase (EC 2.4.1.155) [Homo sapiens MGAT5, MGAT5B; Mus musculus Mgat5, Mgat5b]
   note: natural substrates
   ids: KEGG R05991
17. UDP-N-acetyl-D-glucosamine + beta-D-GlcNAc-(1->6)-[beta-D-GlcNAc-(1->2)]-alpha-D-Man-(1->6)-[beta-D-GlcNAc-(1->4)-[beta-D-GlcNAc-(1->2)]-alpha-D-Man-(1->3)]-beta-D-Man-(1->4)-beta-D-GlcNAc-(1->4)-beta-D-GlcNAc-1-Asn <=> UDP + beta-D-GlcNAc-(1->6)-[beta-D-GlcNAc-(1->4)]-[beta-D-GlcNAc-(1->2)]-alpha-D-Man-(1->6)-[beta-D-GlcNAc-(1->4)-[beta-D-GlcNAc-(1->2)]-alpha-D-Man-(1->3)]-beta-D-Man-(1->4)-beta-D-GlcNAc-(1->4)-beta-D-GlcNAc-1-Asn
   enzyme: alpha-1,6-mannosyl-glycoprotein 4-beta-N-acetylglucosaminyltransferase (EC 2.4.1.201)
   note: natural substrates
   ids: KEGG R05992
18. GDP-L-fucose + beta-D-GlcNAc-(1->2)-alpha-D-Man-(1->6)-[beta-D-GlcNAc-(1->2)-alpha-D-Man-(1->3)]-beta-D-Man-(1->4)-beta-D-GlcNAc-(1->4)-beta-D-GlcNAc-1-Asn <=> GDP + beta-D-GlcNAc-(1->2)-alpha-D-Man-(1->6)-[beta-D-GlcNAc-(1->2)-alpha-D-Man-(1->3)]-beta-D-Man-(1->4)-beta-D-GlcNAc-(1->4)-[alpha-L-Fuc-(1->6)]-beta-D-GlcNAc-1-Asn
   enzyme: glycoprotein 6-alpha-L-fucosyltransferase (EC 2.4.1.68) [Homo sapiens FUT8; Mus musculus Fut8]
   note: natural substrates
   ids: KEGG R05988
19. 2 UDP-D-galactose + beta-D-GlcNAc-(1->2)-alpha-D-Man-(1->6)-[beta-D-GlcNAc-(1->2)-alpha-D-Man-(1->3)]-beta-D-Man-(1->4)-beta-D-GlcNAc-(1->4)-[alpha-L-Fuc-(1->6)]-beta-D-GlcNAc-1-Asn <=> 2 UDP + beta-D-Gal-(1->4)-beta-D-GlcNAc-(1->2)-alpha-D-Man-(1->6)-[beta-D-Gal-(1->4)-beta-D-GlcNAc-(1->2)-alpha-D-Man-(1->3)]-beta-D-Man-(1->4)-beta-D-GlcNAc-(1->4)-[alpha-L-Fuc-(1->6)]-beta-D-GlcNAc-1-Asn
   enzyme: beta-N-acetylglucosaminylglycopeptide beta-1,4-galactosyltransferase (EC 2.4.1.38) [Homo sapiens B4GALT1, B4GALT2, B4GALT3; Mus musculus B4galt1, B4galt2, B4galt3]
   note: natural substrates
   ids: KEGG R05989
20. 2 CMP-N-acetylneuraminate + beta-D-Gal-(1->4)-beta-D-GlcNAc-(1->2)-alpha-D-Man-(1->6)-[beta-D-Gal-(1->4)-beta-D-GlcNAc-(1->2)-alpha-D-Man-(1->3)]-beta-D-Man-(1->4)-beta-D-GlcNAc-(1->4)-[alpha-L-Fuc-(1->6)]-beta-D-GlcNAc-1-Asn <=> 2 CMP + DS 3
   enzyme: beta-galactoside alpha-(2,6)-sialyltransferase (EC 2.4.3.1) [Homo sapiens ST6GAL1, ST6GAL2; Mus musculus St6gal1, St6gal2]
   note: natural substrates
   ids: KEGG R05990
21. Dolichyl phosphate D-mannose + alpha-D-Man-(1->2)-alpha-D-Man-(1->2)-alpha-D-Man-(1->3)-[alpha-D-Man-(1->6)]-beta-D-Man-(1->4)-beta-D-GlcNAc-(1->4)-alpha-D-GlcNAc-1-PP-Dol <=> Dolichyl phosphate + alpha-D-Man-(1->2)-alpha-D-Man-(1->2)-alpha-D-Man-(1->3)-[alpha-D-Man-(1->3)-alpha-D-Man-(1->6)]-beta-D-Man-(1->4)-beta-D-GlcNAc-(1->4)-alpha-D-GlcNAc-1-PP-Dol
   enzyme: dolichyl-P-Man:Man5GlcNAc2-PP-dolichol alpha-1,3-mannosyltransferase (EC 2.4.1.258) [Homo sapiens ALG3; Mus musculus Alg3; Saccharomyces cerevisiae S288C ALG3; Arabidopsis thaliana ALG3]
   note: ALG3; natural substrates, polymer
   ids: KEGG R06258
22. Dolichyl phosphate D-mannose + alpha-D-Man-(1->2)-alpha-D-Man-(1->2)-alpha-D-Man-(1->3)-[alpha-D-Man-(1->3)-alpha-D-Man-(1->6)]-beta-D-Man-(1->4)-beta-D-GlcNAc-(1->4)-alpha-D-GlcNAc-1-PP-Dol <=> Dolichyl phosphate + alpha-D-Man-(1->2)-alpha-D-Man-(1->3)-alpha-D-Man-(1->6)-[alpha-D-Man-(1->2)-alpha-D-Man-(1->2)-alpha-D-Man-(1->3)]-beta-D-Man-(1->4)-beta-D-GlcNAc-(1->4)-alpha-D-GlcNAc-1-PP-Dol
   enzyme: dolichyl-P-Man:Man6GlcNAc2-PP-dolichol alpha-1,2-mannosyltransferase (EC 2.4.1.259) [Homo sapiens ALG9; Mus musculus Alg9; Saccharomyces cerevisiae S288C ALG9; Arabidopsis thaliana ALG9]
   note: ALG9; natural substrates
   ids: KEGG R06259
23. Dolichyl phosphate D-mannose + alpha-D-Man-(1->2)-alpha-D-Man-(1->3)-alpha-D-Man-(1->6)-[alpha-D-Man-(1->2)-alpha-D-Man-(1->2)-alpha-D-Man-(1->3)]-beta-D-Man-(1->4)-beta-D-GlcNAc-(1->4)-alpha-D-GlcNAc-1-PP-Dol <=> Dolichyl phosphate + alpha-D-Man-(1->2)-alpha-D-Man-(1->3)-[alpha-D-Man-(1->6)]-alpha-D-Man-(1->6)-[alpha-D-Man-(1->2)-alpha-D-Man-(1->2)-alpha-D-Man-(1->3)]-beta-D-Man-(1->4)-beta-D-GlcNAc-(1->4)-alpha-D-GlcNAc-1-PP-Dol
   enzyme: dolichyl-P-Man:Man7GlcNAc2-PP-dolichol alpha-1,6-mannosyltransferase (EC 2.4.1.260) [Homo sapiens ALG12; Mus musculus Alg12; Saccharomyces cerevisiae S288C ALG12; Arabidopsis thaliana ALG12]
   note: ALG12; natural substrates
   ids: KEGG R06260
24. Dolichyl phosphate D-mannose + alpha-D-Man-(1->2)-alpha-D-Man-(1->3)-[alpha-D-Man-(1->6)]-alpha-D-Man-(1->6)-[alpha-D-Man-(1->2)-alpha-D-Man-(1->2)-alpha-D-Man-(1->3)]-beta-D-Man-(1->4)-beta-D-GlcNAc-(1->4)-alpha-D-GlcNAc-1-PP-Dol <=> Dolichyl phosphate + alpha-D-Man-(1->2)-alpha-D-Man-(1->6)-[alpha-D-Man-(1->2)-alpha-D-Man-(1->3)]-alpha-D-Man-(1->6)-[alpha-D-Man-(1->2)-alpha-D-Man-(1->2)-alpha-D-Man-(1->3)]-beta-D-Man-(1->4)-beta-D-GlcNAc-(1->4)-alpha-D-GlcNAc-1-PP-Dol
   enzyme: dolichyl-P-Man:Man8GlcNAc2-PP-dolichol alpha-1,2-mannosyltransferase (EC 2.4.1.261) [Homo sapiens ALG9; Mus musculus Alg9; Saccharomyces cerevisiae S288C ALG9; Arabidopsis thaliana ALG9]
   note: natural substrates, polymer
   ids: KEGG R06261
25. Dolichyl D-glucosyl phosphate + alpha-D-Man-(1->2)-alpha-D-Man-(1->6)-[alpha-D-Man-(1->2)-alpha-D-Man-(1->3)]-alpha-D-Man-(1->6)-[alpha-D-Man-(1->2)-alpha-D-Man-(1->2)-alpha-D-Man-(1->3)]-beta-D-Man-(1->4)-beta-D-GlcNAc-(1->4)-alpha-D-GlcNAc-1-PP-Dol <=> Dolichyl phosphate + alpha-D-Glc-(1->3)-alpha-D-Man-(1->2)-alpha-D-Man-(1->2)-alpha-D-Man-(1->3)-[alpha-D-Man-(1->2)-alpha-D-Man-(1->6)-[alpha-D-Man-(1->2)-alpha-D-Man-(1->3)]-alpha-D-Man-(1->6)]-beta-D-Man-(1->4)-beta-D-GlcNAc-(1->4)-alpha-D-GlcNAc-1-PP-Dol
   enzyme: dolichyl-P-Glc:Man9GlcNAc2-PP-dolichol alpha-1,3-glucosyltransferase (EC 2.4.1.267) [Homo sapiens ALG6; Mus musculus Alg6; Saccharomyces cerevisiae S288C ALG6; Arabidopsis thaliana At5g38460]
   note: natural substrates, polymer
   ids: KEGG R06262
26. Dolichyl D-glucosyl phosphate + alpha-D-Glc-(1->3)-alpha-D-Man-(1->2)-alpha-D-Man-(1->2)-alpha-D-Man-(1->3)-[alpha-D-Man-(1->2)-alpha-D-Man-(1->6)-[alpha-D-Man-(1->2)-alpha-D-Man-(1->3)]-alpha-D-Man-(1->6)]-beta-D-Man-(1->4)-beta-D-GlcNAc-(1->4)-alpha-D-GlcNAc-1-PP-Dol <=> Dolichyl phosphate + alpha-D-Glc-(1->3)-alpha-D-Glc-(1->3)-alpha-D-Man-(1->2)-alpha-D-Man-(1->2)-alpha-D-Man-(1->3)-[alpha-D-Man-(1->2)-alpha-D-Man-(1->6)-[alpha-D-Man-(1->2)-alpha-D-Man-(1->3)]-alpha-D-Man-(1->6)]-beta-D-Man-(1->4)-beta-D-GlcNAc-(1->4)-alpha-D-GlcNAc-1-PP-Dol
   enzyme: dolichyl-P-Glc:Glc1Man9GlcNAc2-PP-dolichol alpha-1,3-glucosyltransferase (EC 2.4.1.265) [Homo sapiens ALG8; Mus musculus Alg8; Saccharomyces cerevisiae S288C ALG8; Arabidopsis thaliana At2g44660]
   note: natural substrates
   ids: KEGG R06263
27. Dolichyl D-glucosyl phosphate + alpha-D-Glc-(1->3)-alpha-D-Glc-(1->3)-alpha-D-Man-(1->2)-alpha-D-Man-(1->2)-alpha-D-Man-(1->3)-[alpha-D-Man-(1->2)-alpha-D-Man-(1->6)-[alpha-D-Man-(1->2)-alpha-D-Man-(1->3)]-alpha-D-Man-(1->6)]-beta-D-Man-(1->4)-beta-D-GlcNAc-(1->4)-alpha-D-GlcNAc-1-PP-Dol <=> Dolichyl phosphate + alpha-D-Glc-(1->2)-alpha-D-Glc-(1->3)-alpha-D-Glc-(1->3)-alpha-D-Man-(1->2)-alpha-D-Man-(1->2)-alpha-D-Man-(1->3)-[alpha-D-Man-(1->2)-alpha-D-Man-(1->6)-[alpha-D-Man-(1->2)-alpha-D-Man-(1->3)]-alpha-D-Man-(1->6)]-beta-D-Man-(1->4)-beta-D-GlcNAc-(1->4)-alpha-D-GlcNAc-1-PP-Dol
   enzyme:  (EC 2.4.1); dolichyl-P-Glc:Glc2Man9GlcNAc2-PP-dolichol alpha-1,2-glucosyltransferase (EC 2.4.1.256) [Homo sapiens ALG10, ALG10B; Mus musculus Alg10b; Saccharomyces cerevisiae S288C DIE2; Arabidopsis thaliana ALG10]
   note: ALG10; natural substrates
   ids: KEGG R06264
28. dolichyl beta-D-glucosyl phosphate + H2O = dolichyl phosphate + D-glucose
   enzyme: dolichylphosphate-glucose phosphodiesterase (EC 3.1.4.48)
   note: natural substrates, polymer
   ids: KEGG R01006; MetaCyc 3.1.4.48-RXN; BRENDA BR48168
29. dolichyl phosphate + H2O = dolichol + phosphate
   enzyme: dolichyl-phosphatase (EC 3.1.3.51)
   note: natural substrates, polymer
   ids: KEGG R01003; MetaCyc DOLICHYL-PHOSPHATASE-RXN; BRENDA BR15945
30. dolichyl diphosphate + H2O = dolichyl phosphate + phosphate
   enzyme: dolichyldiphosphatase (EC 3.6.1.43) [Homo sapiens DOLPP1; Mus musculus Dolpp1; Saccharomyces cerevisiae S288C CAX4]
   note: natural substrates, polymer
   ids: KEGG R01004; MetaCyc DOLICHYLDIPHOSPHATASE-RXN; BRENDA BR29529
31. H2O + alpha-D-Glc-(1->2)-alpha-D-Glc-(1->3)-alpha-D-Glc-(1->3)-alpha-D-Man-(1->2)-alpha-D-Man-(1->2)-alpha-D-Man-(1->3)-[alpha-D-Man-(1->2)-alpha-D-Man-(1->6)-[alpha-D-Man-(1->2)-alpha-D-Man-(1->3)]-alpha-D-Man-(1->6)]-beta-D-Man-(1->4)-beta-D-GlcNAc-(1->4)-beta-D-GlcNAc-1-Asn <=> beta-D-Glucose + alpha-D-Glc-(1->3)-alpha-D-Glc-(1->3)-alpha-D-Man-(1->2)-alpha-D-Man-(1->2)-alpha-D-Man-(1->3)-[alpha-D-Man-(1->2)-alpha-D-Man-(1->6)-[alpha-D-Man-(1->2)-alpha-D-Man-(1->3)]-alpha-D-Man-(1->6)]-beta-D-Man-(1->4)-beta-D-GlcNAc-(1->4)-beta-D-GlcNAc-1-Asn
   enzyme: mannosyl-oligosaccharide glucosidase (EC 3.2.1.106) [Homo sapiens MOGS; Mus musculus Mogs; Saccharomyces cerevisiae S288C CWH41; Arabidopsis thaliana GCS1]
   note: natural substrates
   ids: KEGG R05979
32. beta-D-GlcNAc-(1->2)-alpha-D-Man-(1->3)-[alpha-D-Man-(1->6)-[alpha-D-Man-(1->3)]-alpha-D-Man-(1->6)]-beta-D-Man-(1->4)-beta-D-GlcNAc-(1->4)-beta-D-GlcNAc-1-Asn + 2 H2O <=> beta-D-GlcNAc-(1->2)-alpha-D-Man-(1->3)-[alpha-D-Man-(1->6)]-beta-D-Man-(1->4)-beta-D-GlcNAc-(1->4)-beta-D-GlcNAc-1-Asn + 2 alpha-D-Mannose
   enzyme: mannosyl-oligosaccharide 1,3-1,6-alpha-mannosidase (EC 3.2.1.114) [Homo sapiens MAN2A1, MAN2A2; Mus musculus Man2a1, Man2a2; Arabidopsis thaliana GMII]
   note: natural substrates
   ids: KEGG R05984
33. H2O + alpha-D-Glc-(1->3)-alpha-D-Glc-(1->3)-alpha-D-Man-(1->2)-alpha-D-Man-(1->2)-alpha-D-Man-(1->3)-[alpha-D-Man-(1->2)-alpha-D-Man-(1->6)-[alpha-D-Man-(1->2)-alpha-D-Man-(1->3)]-alpha-D-Man-(1->6)]-beta-D-Man-(1->4)-beta-D-GlcNAc-(1->4)-beta-D-GlcNAc-1-Asn <=> D-Glucose + alpha-D-Glc-(1->3)-alpha-D-Man-(1->2)-alpha-D-Man-(1->2)-alpha-D-Man-(1->3)-[alpha-D-Man-(1->2)-alpha-D-Man-(1->6)-[alpha-D-Man-(1->2)-alpha-D-Man-(1->3)]-alpha-D-Man-(1->6)]-beta-D-Man-(1->4)-beta-D-GlcNAc-(1->4)-beta-D-GlcNAc-1-Asn
   enzyme: mannosyl-oligosaccharide alpha-1,3-glucosidase (EC 3.2.1.207) [Homo sapiens GANAB; Mus musculus Ganab; Saccharomyces cerevisiae S288C ROT2]
   note: natural substrates
   ids: KEGG R05980
34. H2O + alpha-D-Glc-(1->3)-alpha-D-Man-(1->2)-alpha-D-Man-(1->2)-alpha-D-Man-(1->3)-[alpha-D-Man-(1->2)-alpha-D-Man-(1->6)-[alpha-D-Man-(1->2)-alpha-D-Man-(1->3)]-alpha-D-Man-(1->6)]-beta-D-Man-(1->4)-beta-D-GlcNAc-(1->4)-beta-D-GlcNAc-1-Asn <=> D-Glucose + alpha-D-Man-(1->2)-alpha-D-Man-(1->6)-[alpha-D-Man-(1->2)-alpha-D-Man-(1->3)]-alpha-D-Man-(1->6)-[alpha-D-Man-(1->2)-alpha-D-Man-(1->2)-alpha-D-Man-(1->3)]-beta-D-Man-(1->4)-beta-D-GlcNAc-(1->4)-beta-D-GlcNAc-1-Asn
   enzyme: mannosyl-oligosaccharide alpha-1,3-glucosidase (EC 3.2.1.207) [Homo sapiens GANAB; Mus musculus Ganab; Saccharomyces cerevisiae S288C ROT2]
   note: natural substrates
   ids: KEGG R05981
35. H2O + alpha-D-Man-(1->2)-alpha-D-Man-(1->6)-[alpha-D-Man-(1->2)-alpha-D-Man-(1->3)]-alpha-D-Man-(1->6)-[alpha-D-Man-(1->2)-alpha-D-Man-(1->2)-alpha-D-Man-(1->3)]-beta-D-Man-(1->4)-beta-D-GlcNAc-(1->4)-beta-D-GlcNAc-1-Asn <=> D-Mannose + alpha-D-Man-(1->2)-alpha-D-Man-(1->6)-[alpha-D-Man-(1->3)]-alpha-D-Man-(1->6)-[alpha-D-Man-(1->2)-alpha-D-Man-(1->2)-alpha-D-Man-(1->3)]-beta-D-Man-(1->4)-beta-D-GlcNAc-(1->4)-beta-D-GlcNAc-1-Asn
   enzyme: endoplasmic reticulum Man9GlcNAc2 1,2-alpha-mannosidase (EC 3.2.1.209) [Saccharomyces cerevisiae S288C MNS1; Arabidopsis thaliana MNS1, MNS3]
   note: natural substrates
   ids: KEGG R06722
Gene names in square brackets are Swiss-Prot proteins with that EC number.